Pathway figure: PIDDosome pathway regulates HCC initiation and expansion
Paper: Hepatocyte ploidy modulation in liver cancer. Andrew W Duncan. EMBO Rep. 2020 Dec 3;21(12):e51922. PMC7726811, F1
Candidate Homo sapiens genes, from OCR of the figure and alias matching: NDUFA13, E2F1, CASP2, PIDD1

Caption: (A) PIDDosome activity promotes controlled hepatocyte polyploidization, producing a “normal” ploidy spectrum that is sensitive to tumorigenesis. The ratio of each ploidy population is indicated for mice. The absence of PIDDosome leads to unrestrained polyploidization and hyperpolyploidy, which contributes to tumor resistance. (B) Tumor initiation (asterisks) occurs primarily in lower‐ploidy hepatocytes (mostly 2n and possibly 4n), and once transformed, they acquire proliferation signatures that drive expansion
